Relations between molecules in a Homo sapiens pathway from HumanCyc.
The pairs below are inferred automatically from reactions and complexes. Any citations are for those, not for the pair itself.

pyruvate is consumed under control of TYW1.
S-adenosyl-L-methionine zwitterion is consumed under control of TYW1, TYW3.
pyruvate is used to produce 5'-deoxyadenosine, L-methionine zwitterion.
S-adenosyl-L-methionine zwitterion is used to produce 5'-deoxyadenosine, L-methionine zwitterion [PMID 11389890, 11891227, 15180982, 22152680, 32508887, 36281303 and 2 more]; 5'-S-methyl-5'-thioadenosine [PMID 15485916, 18627462, 20559380, 22761755, 23645155, 23971743 and 2 more]; S-adenosyl-L-homocysteine zwitterion [PMID 14705, 657528, 1508200, 1556110, 2585022, 2758725 and 350 more].
TYW1 controls production of 5'-deoxyadenosine, L-methionine zwitterion.
TYW3 controls production of S-adenosyl-L-homocysteine zwitterion.
pyruvate reacts with S-adenosyl-L-methionine zwitterion.

Genes (2): TYW1, TYW3
Small molecules (6): 5'-S-methyl-5'-thioadenosine; 5'-deoxyadenosine; L-methionine zwitterion; S-adenosyl-L-homocysteine zwitterion; S-adenosyl-L-methionine zwitterion; pyruvate

Pathway: 7-(3-amino-3-carboxypropyl)-wyosine biosynthesis